EC 1.1.1.93, tartrate dehydrogenase (SABIO-RK enzyme)
Other names: tartrate:NAD+ oxidoreductase; mesotartrate dehydrogenase
Class: Oxidoreductases > Acting on the CH-OH group of donors > With NAD(+) or NADP(+) as acceptor

Reactions measured:
- NAD+ + meso-Tartrate <-> NADH + H+ + 2-Hydroxy-3-oxosuccinate
- NAD+ + L-Tartrate <-> NADH + H+ + 2-Hydroxy-3-oxosuccinate